Pathway diagram of the genes in the pentose phosphate pathway
Transcriptional reprogramming of metabolic pathways in critically ill patients. Marek Nalos, et al. Intensive Care Med Exp. 2016 Dec;4:21. PMC4936987, Fig. 3

Pathway diagram of the genes in the pentose phosphate pathway. Statistically significant genes (p < 0.01) (between critically ill and healthy controls) are coloured in either red or green. Red colour denotes up-regulation, and green colour denotes down-regulation. Lines with one-direction arrow (i.e. irreversible reaction) represent key regulatory control steps of the pathway. Lines with arrows on both directions denote reversible reactions determined by mass effect (i.e. forward and backward reaction can occur depending on substrate concentration)

Text mining of the figure suggests these Homo sapiens genes: TKT, TKTL1
